Caption: S–T–B networks (63 nodes, 204 edges). Green rectangle: Signaling pathway; pink triangle: Target protein; orange circle: Bioactive.
Paper: Network Pharmacology-Based Study to Uncover Potential Pharmacological Mechanisms of Korean Thistle (Cirsium japonicum var. maackii (Maxim.) Matsum.) Flower against Cancer. Ki-Kwang Oh, et al. Molecules. 2021 Oct;26(19):5904. PMC8513069, F6
Pathway figure: Network Pharmacology-Based Study to Uncover Potential Pharmacological Mechanisms of Korean Thistle (Cirsium japonicum var. maackii (Maxim.) Matsum.) Flower against Cancer
